MetaCyc pathway: D-glucosaminate degradation

2 reactions in ModelSEED biochemistry, ordered through shared intermediates.

1. rxn03884 | 2-dehydro-3-deoxy-D-gluconate-6-phosphate D-glyceraldehyde-3-phosphate-lyase | 2-Keto-3-deoxy-6-phosphogluconate <=> Pyruvate + Glyceraldehyde3-phosphate | EC 4.1.2.-, 4.1.2.14; dG'0 3.9 +/- 0.1 kcal/mol (openTECR)
2. rxn43038 | unnamed reaction | H+ [inside] + Glucosaminate [outside] + PTSH-PHOSPHORYLATED [inside] <=> Protein-Histidines [inside] + 6-Phospho-D-glucosaminate [inside] | EC 2.7.1.203

Classes: Carboxylate Degradation; Degradation/Utilization/Assimilation